Type: protein
Organism: Homo sapiens

Curated causal relations that act on it:
- Ub:E2 (complex: E2 conjugating enzyme, Ubiquitin) up-regulates the activity of [this protein] by ubiquitination.
  Evidence (PMID 34199813; Homo sapiens): The ubiquitination process is mediated sequentially by three classes of enzymes consisting of a Ub-activating enzyme E1, a Ub-conjugating enzyme E2, and a Ub ligase E3. Ub is first activated by E1 in an adenosine 5′-triphosphate (ATP)-dependent manner t

Regulated entity: TRIM4
Identifier: Q9C037
Protein name: E3 ubiquitin-protein ligase TRIM4